1-deoxy-D-xylulose 5-phosphate biosynthesis in Campylobacter jejuni subsp. jejuni serotype O:2 (strain ATCC 700819 / NCTC 11168)

Class: Metabolic intermediate biosynthesis

Sub-pathway: 1-deoxy-D-xylulose 5-phosphate from D-glyceraldehyde 3-phosphate and pyruvate
Step 1 of 1: 1-deoxy-D-xylulose-5-phosphate synthase, gene dxs (Cj0321), UniProt Q9PIH8, EC 2.2.1.7
  D-glyceraldehyde 3-phosphate + pyruvate + H(+) = 1-deoxy-D-xylulose 5-phosphate + CO2 [RHEA:12605]
  Cofactors: Mg(2+), thiamine diphosphate
  Function: Catalyzes the acyloin condensation reaction between C atoms 2 and 3 of pyruvate and glyceraldehyde 3-phosphate to yield 1-deoxy-D-xylulose-5-phosphate (DXP).
  Evidence for the pathway: by sequence model
